ANAPC7 (Homo sapiens): relations recorded in PhosphoSitePlus

ANAPC7 has its phosphorylation controlled by PLK1 [PMID 14657031, 18420821, 27251275].
ANAPC7 has its state changed by PLK1 [PMID 11859075, 14657031, 18420821, 27251275].